# C-9 Reduced nonaketamide
KEGG compound C12442
Also called: 18-Carbamoyl-9-hydroxy-3,5,7,11,13,15,17-octaoxo-octadecanoyl-[acp]

Properties:
  Formula: C19H22NO10SR

Reactions:
  18-Carbamoyl-3,5,7,9,11,13,15,17-octaoxooctadecanoyl-[acp] + NADPH + H+ <=> C-9 Reduced nonaketamide + NADP+ (R06642, EC 1.1.1.-)
  C-9 Reduced nonaketamide <=> Nonaketamide monocyclic intermediate + 2 H2O (R09187, EC 4.2.1.-)

Pathways:
  Tetracycline biosynthesis (map00253)
  Biosynthesis of type II polyketide backbone (map01056)
  Metabolic pathways (map01100)
  Biosynthesis of secondary metabolites (map01110)

Modules:
  Type II polyketide backbone biosynthesis, acyl-CoA + malonyl-CoA => polyketide (M00778)

Comment:
  Generic compound in reaction hierarchy

Cross-references:
  PubChem: 582832
